SBML model, repository biomodels-net/path2models: Natural killer cell mediated cytotoxicity (part 2 of 2)

Organism: Homo sapiens
Annotated as: KEGG hsa04650, GO:0042267

Model of “Natural killer cell mediated cytotoxicity” in “Homo sapiens (human)”
Natural killer (NK) cells are lymphocytes of the innate immune system that are involved in early defenses against both allogeneic (nonself) cells and autologous cells undergoing various forms of stress, such as infection with viruses, bacteria, or parasites or malignant transformation. Although NK cells do not express classical antigen receptors of the immunoglobulin gene family, such as the antibodies produced by B cells or the T cell receptor expressed by T cells, they are equipped with various receptors whose engagement allows them to discriminate between target and nontarget cells. Activating receptors bind ligands on the target cell surface and trigger NK cell activation and target cell lysis. However Inhibitory receptors recognize MHC class I molecules (HLA) and inhibit killing by NK cells by overruling the actions of the activating receptors. This inhibitory signal is lost when the target cells do not express MHC class I and perhaps also in cells infected with virus, which might inhibit MHC class I exprssion or alter its conformation. The mechanism of NK cell killing is the same as that used by the cytotoxic T cells generated in an adaptive immune response; cytotoxic granules are released onto the surface of the bound target cell, and the effector proteins they contain penetrate the cell membrane and induce programmed cell death.
Original Entry
KGML comment: “Creation date: May 23, 2011 10:24:06 +0900 (GMT+09:00)”
KGML version was: 0.71

- MAP2K: symbol qual_MAP2K; KEGG hsa:5604; KEGG hsa:5605; GeneID 5604; GeneID 5605; OMIM:176872; OMIM:601263; Ensembl ENSG00000169032; Ensembl ENSG00000126934. Original Kegg Entry Description for “MAP2K1, MAPKK1, MEK1, MKK1, PRKMK1”: mitogen-activated protein kinase kinase 1 (EC:2.7.12.2) Description for “MAP2K2, FLJ26075, MAPKK2, MEK2, MKK2, PRKMK2”: mitogen-activated protein kinase kinase 2 (EC:2.7.12.2)
- BRAF: symbol qual_BRAF; KEGG hsa:369; KEGG hsa:5894; KEGG hsa:673; GeneID 369; GeneID 5894; GeneID 673; OMIM:311010; OMIM:164760. Original Kegg Entry Description for “ARAF, A-RAF, ARAF1, PKS2, RAFA1”: v-raf murine sarcoma 3611 viral oncogene homolog (EC:2.7.11.1) Description for “RAF1, CRAF, NS5, Raf-1, c-Raf”: v-raf-1 murine leukemia viral oncogene homolog 1 Description for “BRAF, B-RAF1, BRAF1, FLJ95109, MGC126806, MGC138284, NS7, RAFB1”: v-raf murine sarcoma viral oncogene homolog B1 (EC:2.7.11.1)
- NRAS: symbol qual_NRAS; KEGG hsa:3265; KEGG hsa:3845; KEGG hsa:4893; GeneID 3265; GeneID 3845; GeneID 4893; OMIM:190020; OMIM:190070. Original Kegg Entry Description for “HRAS, C-BAS/HAS, C-H-RAS, C-HA-RAS1, CTLO, H-RASIDX, HAMSV, HRAS1, K-RAS, N-RAS, RASH1”: v-Ha-ras Harvey rat sarcoma viral oncogene homolog Description for “KRAS, C-K-RAS, K-RAS2A, K-RAS2B, K-RAS4A, K-RAS4B, KI-RAS, KRAS1, KRAS2, NS, NS3, RASK2”: v-Ki-ras2 Kirsten rat sarcoma viral oncogene homolog Description for “NRAS, ALPS4, N-ras, NRAS1, NS6”: neuroblastoma RAS viral (v-ras) oncogene homolog
- SOS: symbol qual_SOS; KEGG hsa:6654; KEGG hsa:6655; GeneID 6654; GeneID 6655; OMIM:182530; OMIM:601247; Ensembl ENSG00000115904; Ensembl ENSG00000100485. Original Kegg Entry Description for “SOS1, GF1, GGF1, GINGF, HGF, NS4”: son of sevenless homolog 1 (Drosophila) Description for “SOS2, FLJ25596”: son of sevenless homolog 2 (Drosophila)
- GRB2: symbol qual_GRB2; KEGG hsa:2885; GeneID 2885; OMIM:108355; Ensembl ENSG00000177885; UniProt P62993 GRB2; UniProt B0LPF3; hgnc HGNC:4566. Original Kegg Entry Description for “GRB2, ASH, EGFRBP-GRB2, Grb3-3, MST084, MSTP084, NCKAP2”: growth factor receptor-bound protein 2
- SHC: symbol qual_SHC; KEGG hsa:25759; KEGG hsa:399694; KEGG hsa:53358; KEGG hsa:6464; GeneID 25759; GeneID 399694; GeneID 53358; GeneID 6464. Original Kegg Entry Description for “SHC2, SCK, SHCB, SLI”: SHC (Src homology 2 domain containing) transforming protein 2 Description for “SHC4, MGC34023, RaLP, SHCD”: SHC (Src homology 2 domain containing) family, member 4 Description for “SHC3, DKFZp686H1544, FLJ45325, N-Shc, NSHC, RAI, SHCC”: SHC (Src homology 2 domain containing) transforming protein 3 Description for “SHC1, FLJ26504, SHC, SHCA”: SHC (Src homology 2 domain containing) transforming protein 1
- PAK1: symbol qual_PAK1; KEGG hsa:5058; GeneID 5058; OMIM:602590; Ensembl ENSG00000149269; UniProt Q13153 PAK1; hgnc HGNC:8590; EC 2.7.11.1. Original Kegg Entry Description for “PAK1, MGC130000, MGC130001, PAKalpha”: p21 protein (Cdc42/Rac)-activated kinase 1 (EC:2.7.11.1)
- RAC: symbol qual_RAC; KEGG hsa:5879; KEGG hsa:5880; KEGG hsa:5881; GeneID 5879; GeneID 5880; GeneID 5881; OMIM:602048; OMIM:602049. Original Kegg Entry Description for “RAC1, MGC111543, Rac-1, TC-25, p21-Rac1”: ras-related C3 botulinum toxin substrate 1 (rho family, small GTP binding protein Rac1) Description for “RAC2, EN-7, Gx, HSPC022”: ras-related C3 botulinum toxin substrate 2 (rho family, small GTP binding protein Rac2) Description for “RAC3”: ras-related C3 botulinum toxin substrate 3 (rho family, small GTP binding protein Rac3)
- VAV: symbol qual_VAV; KEGG hsa:10451; KEGG hsa:7409; KEGG hsa:7410; GeneID 10451; GeneID 7409; GeneID 7410; OMIM:605541; OMIM:164875. Original Kegg Entry Description for “VAV3, FLJ40431”: vav 3 guanine nucleotide exchange factor Description for “VAV1, VAV”: vav 1 guanine nucleotide exchange factor Description for “VAV2, VAV-2”: vav 2 guanine nucleotide exchange factor
- MAPK signaling pathway: symbol qual_MAPK_signaling_pathway; KEGG hsa04010. Original Kegg Entry MAPK signaling pathway - Homo sapiens (human)
- Calcium signaling pathway: symbol qual_Calcium_signaling_pathway; KEGG hsa04020; GO:0019722. Original Kegg Entry Calcium signaling pathway - Homo sapiens (human)
- Jak-STAT signaling pathway: symbol qual_JakSTAT_signaling_pathway; KEGG hsa04630; GO:0007259. Original Kegg Entry Jak-STAT signaling pathway - Homo sapiens (human)
- Cytokine-cytokine receptor interaction: symbol qual_Cytokinecytokine_receptor_interaction; KEGG hsa04060. Original Kegg Entry Cytokine-cytokine receptor interaction - Homo sapiens (human)
- Apoptosis: symbol qual_Apoptosis; KEGG hsa04210; GO:0006915. Original Kegg Entry Apoptosis - Homo sapiens (human)
- FASLG: symbol qual_FASLG; KEGG hsa:356; GeneID 356; OMIM:134638; Ensembl ENSG00000117560; UniProt P48023 FASLG; UniProt Q53ZZ1; hgnc HGNC:11936. Original Kegg Entry Description for “FASLG, APT1LG1, CD178, CD95-L, CD95L, FASL, TNFSF6”: Fas ligand (TNF superfamily, member 6)
- KLRD1: symbol qual_KLRD1; KEGG hsa:3824; GeneID 3824; OMIM:602894; Ensembl ENSG00000134539; UniProt Q13241 KLRD1; UniProt Q53ZY6; hgnc HGNC:6378. Original Kegg Entry Description for “KLRD1, CD94”: killer cell lectin-like receptor subfamily D, member 1
- IFN: symbol qual_IFN_1; KEGG hsa:3454; KEGG hsa:3455; KEGG hsa:3459; KEGG hsa:3460; GeneID 3454; GeneID 3455; GeneID 3459; GeneID 3460. Original Kegg Entry Description for “IFNAR1, AVP, IFN-alpha-REC, IFNAR, IFNBR, IFRC”: interferon (alpha, beta and omega) receptor 1 Description for “IFNAR2, IFN-R, IFN-alpha-REC, IFNABR, IFNARB”: interferon (alpha, beta and omega) receptor 2 Description for “IFNGR1, CD119, FLJ45734, IFNGR”: interferon gamma receptor 1 Description for “IFNGR2, AF-1, IFGR2, IFNGT1”: interferon gamma receptor 2 (interferon gamma transducer 1)
- CD244: symbol qual_CD244; KEGG hsa:51744; GeneID 51744; OMIM:605554; Ensembl ENSG00000122223; UniProt Q9BZW8 CD244; hgnc HGNC:18171. Original Kegg Entry Description for “CD244, 2B4, NAIL, NKR2B4, Nmrk, SLAMF4”: CD244 molecule, natural killer cell receptor 2B4
- KLRK1: symbol qual_KLRK1; KEGG hsa:22914; GeneID 22914; OMIM:611817; Ensembl ENSG00000213809; UniProt P26718 KLRK1; hgnc HGNC:18788. Original Kegg Entry Description for “KLRK1, CD314, D12S2489E, FLJ17759, FLJ75772, KLR, NKG2-D, NKG2D”: killer cell lectin-like receptor subfamily K, member 1
- NCR3: symbol qual_NCR3; KEGG hsa:259197; GeneID 259197; OMIM:611550; Ensembl ENSG00000204475; UniProt O14931 NCR3; UniProt Q05D23; hgnc HGNC:19077. Original Kegg Entry Description for “NCR3, 1C7, CD337, LY117, MALS, NKp30”: natural cytotoxicity triggering receptor 3
- NCR1: symbol qual_NCR1; KEGG hsa:9437; GeneID 9437; OMIM:604530; Ensembl ENSG00000189430; UniProt O76036 NCR1; UniProt B0V3L5 NCR1; UniProt B0V3L2 NCR1; UniProt B0V3L4 NCR1. Original Kegg Entry Description for “NCR1, CD335, FLJ99094, LY94, NK-p46, NKP46”: natural cytotoxicity triggering receptor 1
- FCGR3: symbol qual_FCGR3; KEGG hsa:2214; KEGG hsa:2215; GeneID 2214; GeneID 2215; OMIM:146740; OMIM:610665; Ensembl ENSG00000203747; Ensembl ENSG00000162747. Original Kegg Entry Description for “FCGR3A, CD16, CD16A, FCG3, FCGR3, FCGRIII, FCR-10, FCRIII, FCRIIIA, IGFR3”: Fc fragment of IgG, low affinity IIIa, receptor (CD16a) Description for “FCGR3B, CD16, CD16b, FCG3, FCGR3, FCR-10, FCRIII, FCRIIIb”: Fc fragment of IgG, low affinity IIIb, receptor (CD16b)
- NCR2: symbol qual_NCR2; KEGG hsa:9436; GeneID 9436; OMIM:604531; Ensembl ENSG00000096264; UniProt O95944 NCR2; hgnc HGNC:6732. Original Kegg Entry Description for “NCR2, CD336, LY95, NK-p44, NKP44, dJ149M18.1”: natural cytotoxicity triggering receptor 2
- KLRC: symbol qual_KLRC; KEGG hsa:3822; KEGG hsa:3823; GeneID 3822; GeneID 3823; OMIM:602891; OMIM:602892; Ensembl ENSG00000205809; Ensembl ENSG00000205810. Original Kegg Entry Description for “KLRC2, CD159c, MGC138244, NKG2-C, NKG2C”: killer cell lectin-like receptor subfamily C, member 2 Description for “KLRC3, NKG2-E, NKG2E”: killer cell lectin-like receptor subfamily C, member 3
- KIR2DS: symbol qual_KIR2DS; KEGG hsa:3806; KEGG hsa:3808; KEGG hsa:3809; KEGG hsa:3810; GeneID 3806; GeneID 3808; GeneID 3809; GeneID 3810. Original Kegg Entry Description for “KIR2DS1, CD158H, CD158a, p50.1”: killer cell immunoglobulin-like receptor, two domains, short cytoplasmic tail, 1 Description for “KIR2DS3, NKAT7”: killer cell immunoglobulin-like receptor, two domains, short cytoplasmic tail, 3 Description for “KIR2DS4, CD158I, KIR1D, KIR412, KKA3, MGC120019, MGC125315, MGC125317, NKAT8”: killer cell immunoglobulin-like receptor, two domains, short cytoplasmic tail, 4 Description for “KIR2DS5, CD158G, NKAT9”: killer cell immunoglobulin-like receptor, two domains, short cytoplasmic tail, 5
- ITGB2: symbol qual_ITGB2; KEGG hsa:3689; GeneID 3689; OMIM:600065; Ensembl ENSG00000160255; UniProt P05107 ITGB2; hgnc HGNC:6155. Original Kegg Entry Description for “ITGB2, CD18, LAD, LCAMB, LFA-1, MAC-1, MF17, MFI7”: integrin, beta 2 (complement component 3 receptor 3 and 4 subunit)
- ITGAL: symbol qual_ITGAL; KEGG hsa:3683; GeneID 3683; OMIM:153370; Ensembl ENSG00000005844; UniProt P20701 ITGAL; UniProt Q96HB1 ITGAL; UniProt B2RAL6; hgnc HGNC:6148. Original Kegg Entry Description for “ITGAL, CD11A, LFA-1, LFA1A”: integrin, alpha L (antigen CD11A (p180), lymphocyte function-associated antigen 1; alpha polypeptide)
- KLRC1: symbol qual_KLRC1; KEGG hsa:3821; GeneID 3821; OMIM:161555; Ensembl ENSG00000134545; UniProt P26715 KLRC1; hgnc HGNC:6374. Original Kegg Entry Description for “KLRC1, CD159A, MGC13374, MGC59791, NKG2, NKG2A”: killer cell lectin-like receptor subfamily C, member 1
- KIR2DL: symbol qual_KIR2DL; KEGG hsa:3802; KEGG hsa:3803; KEGG hsa:3804; KEGG hsa:3805; KEGG hsa:57292; GeneID 3802; GeneID 3803; GeneID 3804. Original Kegg Entry Description for “KIR2DL1, CD158A, KIR-K64, KIR221, NKAT, NKAT1, p58.1”: killer cell immunoglobulin-like receptor, two domains, long cytoplasmic tail, 1 Description for “KIR2DL2, CD158B1, CD158b, NKAT6, p58.2”: killer cell immunoglobulin-like receptor, two domains, long cytoplasmic tail, 2 Description for “KIR2DL3, CD158B2, CD158b, GL183, KIR-023GB, KIR-K7b, KIR-K7c, KIRCL23, MGC129943, NKAT, NKAT2, NKAT2A, NKAT2B, p58”: killer cell immunoglobulin-like receptor, two domains, long cytoplasmic tail, 3 Description for “KIR2DL4, CD158D, G9P, KIR103, KIR103AS”: killer cell immuno
- KIR3DL2: symbol qual_KIR3DL2; KEGG hsa:3812; GeneID 3812; OMIM:604947; Ensembl ENSG00000240403; UniProt P43630 KIR3DL2; UniProt Q8NHI6; UniProt Q95366 KIR3DL2; UniProt Q8NHK6. Original Kegg Entry Description for “KIR3DL2, CD158K, MGC125321, NKAT-4, NKAT4, NKAT4B, p140”: killer cell immunoglobulin-like receptor, three domains, long cytoplasmic tail, 2
- KIR3DL1: symbol qual_KIR3DL1; KEGG hsa:3811; GeneID 3811; OMIM:604946; Ensembl ENSG00000167633; UniProt P43629 KIR3DL1; UniProt Q5UCE2; UniProt Q8N6C9; hgnc HGNC:6338. Original Kegg Entry Description for “KIR3DL1, CD158E1, KIR, KIR3DL1/S1, MGC119726, MGC119728, MGC126589, MGC126591, NKAT3, NKB1, NKB1B”: killer cell immunoglobulin-like receptor, three domains, long cytoplasmic tail, 1
- RAET1: symbol qual_RAET1; KEGG hsa:135250; KEGG hsa:154064; KEGG hsa:353091; GeneID 135250; GeneID 154064; GeneID 353091; OMIM:609243; OMIM:611047. Original Kegg Entry Description for “RAET1E, LETAL, MGC125308, MGC125309, N2DL-4, NKG2DL4, RAET1E2, RL-4, ULBP4, bA350J20.7”: retinoic acid early transcript 1E Description for “RAET1L, ULBP6”: retinoic acid early transcript 1L Description for “RAET1G, ULBP5”: retinoic acid early transcript 1G
- undefined: symbol qual_undefined; KEGG hsa:3824; KEGG hsa:3821. Original Kegg Entry This species is a group, consisting of 2 components: KLRD1 KLRC1

Logical rules
- CHP2: 
   inputs: PLCG (regulates)
- VAV: 
   inputs: PIK3 (regulates)
- PRKC: 
   inputs: PLCG (regulates)
- KIR3DL1: 
   inputs: HLA-B (activates)
- KIR3DL2: 
   inputs: HLA-A (activates)
- KIR3DL2: 
   inputs: HLA-G (activates)
- KIR3DL2: 
   inputs: HLA-B (activates)
- KIR2DL: 
   inputs: HLA-C (activates)
- undefined: 
   inputs: HLA-E (activates)
- KIR2DS: 
   inputs: HLA-C (activates)
- undefined: 
   inputs: HLA-E (activates)
- undefined: 
   inputs: ICAM (activates)
- KLRK1: 
   inputs: MICA (activates)
- KLRK1: 
   inputs: MICB (activates)
- KLRK1: 
   inputs: ULBP (activates)
- CD244: 
   inputs: CD48 (activates)
- TNFRSF10: 
   inputs: TNFSF10 (activates)
- FAS: 
   inputs: FASLG (activates)
- CASP3: 
   inputs: GZMB (activates)
- BID: 
   inputs: GZMB (activates)
- PTPN6: 
   inputs: KIR3DL1 (activates)
- PTPN11: 
   inputs: KIR3DL1 (activates)
- PTPN6: 
   inputs: KIR3DL2 (activates)
- PTPN11: 
   inputs: KIR3DL2 (activates)
- PTPN6: 
   inputs: KIR2DL (activates)
- PTPN11: 
   inputs: KIR2DL (activates)
- PTPN6: 
   inputs: undefined (activates)
- PTPN11: 
   inputs: undefined (activates)
- PTK2B: 
   inputs: undefined (activates)
- VAV: 
   inputs: undefined (activates)
- SH2D1B: 
   inputs: CD244 (activates)
- SH2D1A: 
   inputs: CD244 (activates)
- FYN: 
   inputs: SH2D1A (activates)
- ZAP70: 
   inputs: TYROBP (activates)
- SYK: 
   inputs: TYROBP (activates)
- ZAP70: 
   inputs: FCER1G (activates)
- SYK: 
   inputs: FCER1G (activates)
- ZAP70: 
   inputs: CD247 (activates)
- SYK: 
   inputs: CD247 (activates)
- PIK3: 
   inputs: ZAP70 (activates)
- PIK3: 
   inputs: SYK (activates)
- PLCG: 
   inputs: HCST (activates)
- PIK3: 
   inputs: HCST (activates)
- VAV: 
   inputs: PLCG (activates)
- RAC: 
   inputs: PIK3 (activates)
- RAC: 
   inputs: VAV (activates)
- RAC: 
   inputs: PTK2B (activates)
- PAK1: 
   inputs: RAC (activates)
- GRB2: 
   inputs: LCP2 (activates)
- GRB2: 
   inputs: LAT (activates)
- SHC: 
   inputs: ZAP70 (activates)
- SHC: 
   inputs: SYK (activates)
- GRB2: 
   inputs: SHC (activates)
- SOS: 
   inputs: GRB2 (activates)
- NRAS: 
   inputs: SOS (activates)
- BRAF: 
   inputs: NRAS (activates)
- GRB2: 
   inputs: HCST (activates)
- GRB2: 
   inputs: LAT (activates)
- PLCG: 
   inputs: LAT (activates)
- LAT: 
   inputs: CD244 (activates)
- TNF: 
   inputs: MAPK (regulates)
- CSF2: 
   inputs: MAPK (regulates)
- IFNG: 
   inputs: MAPK (regulates)
- TNF: 
   inputs: NFAT (regulates)
- CSF2: 
   inputs: NFAT (regulates)
- FAS: 
   inputs: IFNGR (regulates)
- IFNGR: 
   inputs: IFNG (activates)
- IFN (qual_IFN_1): 
   inputs: IFN (qual_IFN) (activates)
- TNFSF10: 
   inputs: IFN (qual_IFN_1) (regulates)
- IFN (qual_IFN_1): 
   inputs: IFNG (activates)
- MAP2K: 
   inputs: PAK1 (activates)
- MAPK: 
   inputs: MAP2K (activates)
- MAP2K: 
   inputs: BRAF (activates)
- TYROBP: 
   inputs: LCK (activates)
- TYROBP: 
   inputs: FYN (activates)
- FCER1G: 
   inputs: FYN (activates)
- CD247: 
   inputs: FYN (activates)
- LCP2: 
   inputs: ZAP70 (activates)
- LAT: 
   inputs: ZAP70 (activates)
- LCP2: 
   inputs: SYK (activates)
- LAT: 
   inputs: SYK (activates)
- LAT: 
   inputs: ZAP70 (activates)
- LAT: 
   inputs: SYK (activates)
- CD244: 
   inputs: FYN (activates)
- VAV: 
   inputs: PTPN6 (inhibits)
- VAV: 
   inputs: PTPN11 (inhibits)
- LCP2: 
   inputs: PTPN6 (inhibits)
- LCP2: 
   inputs: PTPN11 (inhibits)
- LAT: 
   inputs: PTPN6 (inhibits)
- LAT: 
   inputs: PTPN11 (inhibits)
- NFAT: 
   inputs: CHP2 (activates)
- KIR2DS: 
   inputs: TYROBP (regulates)
- undefined: 
   inputs: TYROBP (regulates)
- NCR2: 
   inputs: TYROBP (regulates)
- NCR1: 
   inputs: FCER1G (regulates)
- FCGR3: 
   inputs: FCER1G (regulates)
- NCR3: 
   inputs: FCER1G (regulates)
- NCR1: 
   inputs: CD247 (regulates)
- FCGR3: 
   inputs: CD247 (regulates)
- NCR3: 
   inputs: CD247 (regulates)
- KLRK1: 
   inputs: HCST (regulates)
- VAV: 
   inputs: SH3BP2 (regulates)
- PLCG: 
   inputs: SH3BP2 (regulates)
- TNFRSF10: 
   inputs: TNFSF10 (activates)
- undefined: 
   inputs: ICAM (activates)
- KLRK1: 
   inputs: RAET1 (activates)